Glycerophospholipid metabolism in Archaeoglobus fulgidus (strain ATCC 49558 / DSM 4304 / JCM 9628 / NBRC 100126 / VC-16)

Class: Membrane lipid metabolism

Member: Geranylgeranylglyceryl phosphate synthase, gene AF_0403, UniProt O29844, EC 2.5.1.41
  sn-glycerol 1-phosphate + (2E,6E,10E)-geranylgeranyl diphosphate = sn-3-O-(geranylgeranyl)glycerol 1-phosphate + diphosphate [RHEA:23404] PMID:16377641, PMID:19558961, PMID:21761520, PMID:24684232
  Cofactors: Mg(2+)
  Location: Cytoplasm
  Function: Prenyltransferase that catalyzes the transfer of the geranylgeranyl moiety of geranylgeranyl diphosphate (GGPP) to the C3 hydroxyl of sn-glycerol-1-phosphate (G1P). This reaction is the first ether-bond-formation step in the biosynthesis of archaeal membrane lipids. To a much lesser extent, is also able to use heptaprenyl pyrophosphate (HepPP; 35 carbon atoms) as the prenyl donor.
  Evidence for the pathway: experimental (PMID:19558961)
Member: Digeranylgeranylglyceryl phosphate synthase, gene AF_0404, UniProt O29843, EC 2.5.1.42
  sn-3-O-(geranylgeranyl)glycerol 1-phosphate + (2E,6E,10E)-geranylgeranyl diphosphate = 2,3-bis-O-(geranylgeranyl)-sn-glycerol 1-phosphate + diphosphate [RHEA:18109] PMID:25219966
  Cofactors: Mg(2+)
  Location: Cell membrane; Multi-pass membrane protein
  Evidence for the pathway: experimental (PMID:25219966)
Member: Digeranylgeranylglycerophospholipid reductase, gene AF_0464, UniProt O29786, EC 1.3.-.-
  a 2,3-bis-O-(geranylgeranyl)-sn-glycerol 1-phospholipid + 8 AH2 => a 2,3-bis-O-phytanyl-sn-glycerol 1-phospholipid + 8 A [RHEA:64376] PMID:17288560
  2,3-bis-O-(geranylgeranyl)-sn-glycerol 1-phosphate + 8 AH2 => 2,3-bis-O-(phytanyl)-sn-glycerol 1-phosphate + 8 A [RHEA:64368] PMID:17288560
  CDP-2,3-bis-O-(geranylgeranyl)-sn-glycerol + 8 AH2 => CDP-2,3-bis-O-(phytanyl)-sn-glycerol + 8 A [RHEA:84207]
  archaetidylserine + 8 AH2 => 2,3-bis-O-phytanyl-sn-glycero-3-phospho-L-serine + 8 A [RHEA:84215]
  Cofactors: FAD
  Location: Cytoplasm
Member: CDP-archaeol synthase, gene carS (AF_1740), UniProt O28534, EC 2.7.7.67
  2,3-bis-O-(geranylgeranyl)-sn-glycerol 1-phosphate + CTP + H(+) = CDP-2,3-bis-O-(geranylgeranyl)-sn-glycerol + diphosphate [RHEA:25690] PMID:25219966
  Cofactors: Mg(2+)
  Location: Cell membrane; Multi-pass membrane protein
  Evidence for the pathway: experimental (PMID:25219966)
Member: Glycerol-1-phosphate dehydrogenase [NAD(P)+], gene egsA (AF_1674), UniProt O28599, EC 1.1.1.261
  sn-glycerol 1-phosphate + NAD(+) = dihydroxyacetone phosphate + NADH + H(+) [RHEA:21412] PMID:19558961
  sn-glycerol 1-phosphate + NADP(+) = dihydroxyacetone phosphate + NADPH + H(+) [RHEA:21416] PMID:19558961
  Cofactors: Zn(2+)
  Location: Cytoplasm
  Evidence for the pathway: experimental (PMID:19558961)
